A biochemical reaction

[Equation]
(2E,6E)-Farnesol <=> (2Z,6E)-Farnesol

[Compounds]
- (2E,6E)-Farnesol (C01126, C15H26O)
- (2Z,6E)-Farnesol (C03220, C15H26O)

This reaction is (2E,6E)-farnesol 2-cis-trans-isomerase.
KEGG reaction R03265

[Enzymes]
- farnesol 2-isomerase (EC 5.2.1.9)
